L-histidine degradation into L-glutamate in Salmonella enteritidis PT4 (strain P125109)

Class: Amino-acid degradation

Sub-pathway: N-formimidoyl-L-glutamate from L-histidine
Step 1 of 3: Histidine ammonia-lyase, gene hutH (SEN0736), UniProt B5QX62, EC 4.3.1.3
  L-histidine = trans-urocanate + NH4(+) [RHEA:21232]
  Location: Cytoplasm
  Evidence for the pathway: by sequence model
Step 2 of 3: Urocanate hydratase, gene hutU (SEN0735), UniProt B5QX61, EC 4.2.1.49
  4-imidazolone-5-propanoate = trans-urocanate + H2O [RHEA:13101]
  Cofactors: NAD(+)
  Location: Cytoplasm
  Function: Catalyzes the conversion of urocanate to 4-imidazolone-5-propionate.
  Evidence for the pathway: by sequence model
Step 3 of 3: Imidazolonepropionase, gene hutI (SEN0732), UniProt B5QX58, EC 3.5.2.7
  4-imidazolone-5-propanoate + H2O = N-formimidoyl-L-glutamate [RHEA:23660]
  Cofactors: Zn(2+), Fe(3+)
  Location: Cytoplasm
  Evidence for the pathway: by sequence model

Sub-pathway: L-glutamate from N-formimidoyl-L-glutamate (hydrolase route)
Step 1 of 1: Formimidoylglutamase, gene hutG (SEN0733), UniProt B5QX59, EC 3.5.3.8
  N-formimidoyl-L-glutamate + H2O = formamide + L-glutamate [RHEA:22492]
  Cofactors: Mn(2+)
  Evidence for the pathway: by sequence model
